Data on one enzyme class from the literature (BRENDA)
Reaction: N-Methyl-2-oxoglutaramate + H2O = 2-oxoglutarate + methylamine

Natural substrates and products:
- 2-oxopentanedioic acid 5-benzyl ester + H2O -> 2-oxoglutarate + benzyl alcohol; Pseudomonas sp., Pseudomonas sp. MA / M.A. / ATCC 23819 [Hersh 1971b]
- 2-oxopentanedioic acid 5-ethyl ester + H2O -> 2-oxoglutarate + ethanol; Pseudomonas sp., Pseudomonas sp. MA / M.A. / ATCC 23819 [Hersh 1971b]
- 2-oxopentanedioic acid 5-propyl ester + H2O -> 2-oxoglutarate + propanol; Pseudomonas sp., Pseudomonas sp. MA / M.A. / ATCC 23819 [Hersh 1971b]
- alpha-ketoglutaramate + H2O -> alpha-ketoglutarate + NH3; Pseudomonas sp., Pseudomonas sp. MA / M.A. / ATCC 23819 [Hersh 1970]
- alpha-ketoglutarate + methylamine -> N-methyl-2-oxoglutaramate + H2O; Pseudomonas sp., Pseudomonas sp. MA / M.A. / ATCC 23819 [Hersh 1969]

Activators (+):
- acetone (noncompetitive activator with respect to ethanolamine); Pseudomonas sp. [Hersh 1971a]
- aliphatic alcohols (7fold increase of hydrolysis of alpha-ketoglutaramate and ethyl alpha-ketoglutarate); Pseudomonas sp. [Hersh 1971a]
- Dimethyl formamide (noncompetitive activator with respect to ethanolamine); Pseudomonas sp. [Hersh 1971a]
- dioxane (noncompetitive activator, effect on the reaction of methylamine with ethyl alpha-ketoglutarate); Pseudomonas sp. [Hersh 1971a]
- organic solvents (increase both hydrolysis and transfer reactions involving amines, accelerated up to 7fold); Pseudomonas sp. [Hersh 1971a]

Inhibitors (-):
- not inhibited by triethanolamine, 2-methylimidazole, diphosphate and Tricine buffer; Pseudomonas sp. [Hersh 1969]
- 2-hydroxy-4-methoxy-benzophenone (with 1 micromol 2-hydroxy-4-methoxy-benzophenone the activity is 0% after 10 min); Pseudomonas sp. [Hersh 1970]
- aliphatic alcohols (with respect to amines in acyl transfer reactions); Pseudomonas sp. [Hersh 1971a]
- butanol (competitive inhibitors with respect to methylamine and ethanolamine); Pseudomonas sp. [Hersh 1971a]
- DTNB (with 20 micromol DTNB the activity is 5% after 10 min); Pseudomonas sp. [Hersh 1970]
- iodoacetamide (with 20 micromol iodoacetamide the activity is 20% after 10 min); Pseudomonas sp. [Hersh 1970]
- iodoacetate (with 20 micromol iodoacetate the activity is 33% after 10 min); Pseudomonas sp. [Hersh 1970]
- N-Methylmaleimide (with 20 micromol N-methylmaleimide the activity is 2% after 10 min); Pseudomonas sp. [Hersh 1970]
- NEM (with 20 micromol NEM the activity is 0% after 10 min); Pseudomonas sp. [Hersh 1970]
- oxalacetate (a competitive inhibitor); Pseudomonas sp. [Hersh 1970]
- p-hydroxymercurisulfonate (with 1 micromol p-hydroxymercurisulfonate the activity is 0% after 10 min); Pseudomonas sp. [Hersh 1970]
- Pentanol (competitive to ethanolamine); Pseudomonas sp. [Hersh 1971a]
- Propanol (competitive to ethanoamine); Pseudomonas sp. [Hersh 1971a]
- Tris-HCl; Pseudomonas sp. [Hersh 1969]

KM:
- 0.0026 mM for propyl alpha-ketoglutarate; Pseudomonas sp. [Hersh 1971b]
- 0.0045 mM for ethyl alpha-ketoglutarate; Pseudomonas sp. [Hersh 1971b]
- 0.0048 mM for benzyl alpha-ketoglutarate; Pseudomonas sp. [Hersh 1971b]
- 3 mM for alpha-ketoglutaramate; Pseudomonas sp. [Hersh 1970]
- 38 mM for alpha-ketoglutarate; Pseudomonas sp. [Hersh 1969]
- 46 mM for methylamine; Pseudomonas sp. [Hersh 1969]

kcat:
- 0.0178 s-1 for alpha-ketoglutarate (turnover number based on the molecular weight of 90000); Pseudomonas sp. [Hersh 1970]

Specific activity:
- 0.98 µmol/min/mg (after partial purification); Pseudomonas sp. [Hersh 1969]
- 11 µmol/min/mg (after purification); Pseudomonas sp. [Hersh 1970]

Molecular weight:
- 90000 Da (gel filtration); Pseudomonas sp. [Hersh 1970]

pH optimum:
- 8 (enzymatic reaction exhibits a pH maximum of about 8); Pseudomonas sp. [Hersh 1969]

Thermal stability:
- after heated 12 min to 50°C the activity of enzyme is 12%. Untreated enzyme stable; Pseudomonas sp. [Hersh 1969]

Storage:
- -20°C, 20 mM potassium phosphate buffer, pH 7.4, containing 5 mM alpha-ketoglutarate, six months. In the absence of alpha-ketoglutarate the enzyme slowly loses activity over a period of several weeks; Pseudomonas sp. [Hersh 1970]

Purification:
- extraction, addition of streptomycin sulfate, adjust the pH value, centrifugation, ammonium sulfate precipitation, dialysis, purification with DEAE, Sephadex and hydroxyapatite column with dialysis and ultrafiltration steps; Pseudomonas sp. [Hersh 1970]

Enzyme: EC 3.5.1.36: N-methyl-2-oxoglutaramate hydrolase.
Class: Hydrolases > Acting on carbon-nitrogen bonds, other than peptide bonds > In linear amides
Synonyms: 5-hydroxy-N-methylpyroglutamate synthase, 5-hydroxy-N-methylpyroglutamate synthetase
BRENDA pathways: glutamate and glutamine metabolism
KEGG pathways: Alanine, aspartate and glutamate metabolism
MetaCyc pathways: S-methyl-5-thio-alpha-D-ribose 1-phosphate degradation I; nicotine degradation I (pyridine pathway)
Protein:
- Pseudomonas sp., Pseudomonas sp. MA / M.A. / ATCC 23819 [Hersh 1971a, Hersh 1971b, Hersh 1970, Hersh 1969]

References:
[Hersh 1971a] Hersh, L.B. The effect of aliphatic alcohols and organic solvents on methylpyroglutamate synthetase (1971), J. Biol. Chem., 246, 7804-7809.
[Hersh 1971b] Hersh, L.B. 5-Hydroxy-N-Methylpyroglutamate synthase. Evidence for an alpha-ketoglutaryl enzyme intermediate from partitioning studies (1971), J. Biol. Chem., 246, 6803-6806.
[Hersh 1970] Hersh, L.B. 5-Hydroxy-N-methylpyroglutamate synthase. Purification and mechanism of action (1970), J. Biol. Chem., 245, 3526-3535.
[Hersh 1969] Hersh, L.B.; Tsai, L.; Stadtman, E.R. The enzymatic synthesis of 5-hydroxy-N-methylpyroglutamic acid (1969), J. Biol. Chem., 244, 4677-4683.